Olfr539 (MGI:MGI:3030373)
GO-CAM causal activity model. Organism: Mus musculus.

Annotated activities:
- Or13a25 acts causally upstream of or within sensory perception of smell [PMID 14611657]
- Or13a25 acts causally upstream of or within G protein-coupled receptor signaling pathway [PMID 14611657]
- Or13a25 has olfactory receptor activity [PMID 14611657]
Other statements:
- Or13a25 (located in membrane) [PMID 14611657]